Organism: Nautilia profundicola (strain ATCC BAA-1463 / DSM 18972 / AmH)

Sub-pathway: L-histidine from 5-phospho-alpha-D-ribose 1-diphosphate
Step 4 of 9: 1-(5-phosphoribosyl)-5-[(5-phosphoribosylamino)methylideneamino] imidazole-4-carboxamide isomerase, gene hisA (NAMH_0133), UniProt B9L7G2, EC 5.3.1.16
  1-(5-phospho-beta-D-ribosyl)-5-[(5-phospho-beta-D-ribosylamino)methylideneamino]imidazole-4-carboxamide = 5-[(5-phospho-1-deoxy-D-ribulos-1-ylimino)methylamino]-1-(5-phospho-beta-D-ribosyl)imidazole-4-carboxamide [RHEA:15469]
  Location: Cytoplasm
  Evidence for the pathway: by sequence model
Step 5 of 9: Imidazole glycerol phosphate synthase subunit HisF, gene hisF (NAMH_1790), UniProt B9L718, EC 4.3.2.10
  5-[(5-phospho-1-deoxy-D-ribulos-1-ylimino)methylamino]-1-(5-phospho-beta-D-ribosyl)imidazole-4-carboxamide + L-glutamine = D-erythro-1-(imidazol-4-yl)glycerol 3-phosphate + 5-amino-1-(5-phospho-beta-D-ribosyl)imidazole-4-carboxamide + L-glutamate + H(+) [RHEA:24793]
  Location: Cytoplasm
  Evidence for the pathway: by sequence model
Step 6 of 9: Imidazoleglycerol-phosphate dehydratase, gene hisB (NAMH_1198), UniProt B9LAD4, EC 4.2.1.19
  D-erythro-1-(imidazol-4-yl)glycerol 3-phosphate = 3-(imidazol-4-yl)-2-oxopropyl phosphate + H2O [RHEA:11040]
  Location: Cytoplasm
  Evidence for the pathway: by sequence model

Pathway: L-histidine biosynthesis (amino-acid biosynthesis) in Nautilia profundicola (strain ATCC BAA-1463 / DSM 18972 / AmH).
